A KEGG organism pathway
Organism: Homo sapiens (human) (Eukaryotes > Animals > Mammals > Primates)

Reactions
  Naphthalene => (1S,2R)-Naphthalene 1,2-oxide + (1R,2S)-Naphthalene 1,2-oxide. Naphthalene + NADPH + Oxygen + H+ <=> (1R,2S)-Naphthalene 1,2-oxide + NADP+ + H2O (R07000, EC 1.14.14.1, 1.14.14.-). Catalysed by cytochrome P450 family 1 subfamily A1: CYP1A1 (1543); cytochrome P450 family 1 subfamily A2: CYP1A2 (1544); cytochrome P450 family 2 subfamily E1: CYP2E1 (1571); cytochrome P450 family 2 subfamily F: CYP2F1 (1572); cytochrome P450 family 2 subfamily S1: CYP2S1 (29785); cytochrome P450 family 2 subfamily A6: CYP2A6 (1548), CYP2A7 (1549); cytochrome P450 family 3 subfamily A4: CYP3A4 (1576); cytochrome P450 family 2 subfamily B6: CYP2B6 (1555).
  (1R,2S)-Naphthalene 1,2-oxide => (1R)-Hydroxy-(2R)-glutathionyl-1,2-dihydronaphthalene. (1R,2S)-Naphthalene 1,2-oxide + Glutathione <=> (1R)-Hydroxy-(2R)-glutathionyl-1,2-dihydronaphthalene (R07002, EC 2.5.1.18). Catalysed by glutathione S-transferase: GSTO2 (119391), GSTA5 (221357), GSTT4 (25774), GSTA1 (2938), GSTA2 (2939), GSTA3 (2940), GSTA4 (2941), GSTM1 (2944), GSTM2 (2946), GSTM3 (2947), GSTM4 (2948), GSTM5 (2949), GSTP1 (2950), GSTT1 (2952), GSTT2 (2953), MGST1 (4257), MGST2 (4258), MGST3 (4259), GSTT2B (653689), GSTO1 (9446); prostaglandin-H2 D-isomerase / glutathione transferase: HPGDS (27306); glutathione S-transferase kappa 1: GSTK1 (373156).
  (1R,2S)-Naphthalene 1,2-oxide => 1,2-Dihydronaphthalene-1,2-diol. (1R,2S)-Naphthalene 1,2-oxide + H2O <=> 1,2-Dihydronaphthalene-1,2-diol (R07013, EC 3.3.2.9). Catalysed by microsomal epoxide hydrolase: EPHX1 (2052).
  1,2-Dihydronaphthalene-1,2-diol => Naphthalene-1,2-diol. 1,2-Dihydronaphthalene-1,2-diol + NADP+ <=> Naphthalene-1,2-diol + NADPH + H+ (R07015, EC 1.3.1.20). Catalysed by dihydrodiol dehydrogenase / D-xylose 1-dehydrogenase (NADP): DHDH (27294); 20alpha/3alpha-hydroxysteroid dehydrogenase / dihydrodiol dehydrogenase: AKR1C1 (1645).
  (1S,2R)-Naphthalene 1,2-oxide => (1R)-Glutathionyl-(2R)-hydroxy-1,2-dihydronaphthalene. (1S,2R)-Naphthalene 1,2-oxide + Glutathione <=> (1R)-Glutathionyl-(2R)-hydroxy-1,2-dihydronaphthalene (R07003, EC 2.5.1.18). Catalysed by glutathione S-transferase: GSTO2, GSTA5, GSTT4, GSTA1, GSTA2, GSTA3, GSTA4, GSTM1, GSTM2, GSTM3, GSTM4, GSTM5, GSTP1, GSTT1, GSTT2, MGST1, MGST2, MGST3, GSTT2B, GSTO1; prostaglandin-H2 D-isomerase / glutathione transferase: HPGDS; glutathione S-transferase kappa 1: GSTK1.
  (1S,2R)-Naphthalene 1,2-oxide => (1S)-Hydroxy-(2S)-glutathionyl-1,2-dihydronaphthalene. (1S,2R)-Naphthalene 1,2-oxide + Glutathione <=> (1S)-Hydroxy-(2S)-glutathionyl-1,2-dihydronaphthalene (R07004, EC 2.5.1.18). Catalysed by glutathione S-transferase: GSTO2, GSTA5, GSTT4, GSTA1, GSTA2, GSTA3, GSTA4, GSTM1, GSTM2, GSTM3, GSTM4, GSTM5, GSTP1, GSTT1, GSTT2, MGST1, MGST2, MGST3, GSTT2B, GSTO1; prostaglandin-H2 D-isomerase / glutathione transferase: HPGDS; glutathione S-transferase kappa 1: GSTK1.
  (1S,2R)-Naphthalene 1,2-oxide => 1,2-Dihydronaphthalene-1,2-diol. (1S,2R)-Naphthalene 1,2-oxide + H2O <=> 1,2-Dihydronaphthalene-1,2-diol (R07014, EC 3.3.2.9). Catalysed by microsomal epoxide hydrolase: EPHX1.
  Naphthalene => (1S,2R)-Naphthalene 1,2-oxide + (1R,2S)-Naphthalene 1,2-oxide. Naphthalene + NADPH + Oxygen + H+ <=> (1S,2R)-Naphthalene 1,2-oxide + NADP+ + H2O (R07001, EC 1.14.14.1, 1.14.14.-). Catalysed by cytochrome P450 family 1 subfamily A1: CYP1A1; cytochrome P450 family 1 subfamily A2: CYP1A2; cytochrome P450 family 2 subfamily B: CYP2B6; cytochrome P450 family 2 subfamily E1: CYP2E1; cytochrome P450 family 2 subfamily F: CYP2F1; cytochrome P450 family 2 subfamily S1: CYP2S1; cytochrome P450 family 2 subfamily A6: CYP2A6, CYP2A7; cytochrome P450 family 3 subfamily A4: CYP3A4.
  1-Nitronaphthalene => 1-Nitronaphthalene-5,6-oxide + 1-Nitronaphthalene-7,8-oxide. 1-Nitronaphthalene + NADPH + Oxygen + H+ <=> 1-Nitronaphthalene-7,8-oxide + NADP+ + H2O (R07021, EC 1.14.14.1, 1.14.14.-). Catalysed by cytochrome P450 family 1 subfamily A1: CYP1A1; cytochrome P450 family 1 subfamily A2: CYP1A2; cytochrome P450 family 2 subfamily E1: CYP2E1.
  1-Nitronaphthalene-7,8-oxide => 1-Nitro-7-hydroxy-8-glutathionyl-7,8-dihydronaphthalene. 1-Nitronaphthalene-7,8-oxide + Glutathione <=> 1-Nitro-7-hydroxy-8-glutathionyl-7,8-dihydronaphthalene (R07023, EC 2.5.1.18). Catalysed by glutathione S-transferase: GSTO2, GSTA5, GSTT4, GSTA1, GSTA2, GSTA3, GSTA4, GSTM1, GSTM2, GSTM3, GSTM4, GSTM5, GSTP1, GSTT1, GSTT2, MGST1, MGST2, MGST3, GSTT2B, GSTO1; prostaglandin-H2 D-isomerase / glutathione transferase: HPGDS; glutathione S-transferase kappa 1: GSTK1.
  1-Nitronaphthalene-7,8-oxide => 1-Nitro-7-glutathionyl-8-hydroxy-7,8-dihydronaphthalene. 1-Nitronaphthalene-7,8-oxide + Glutathione <=> 1-Nitro-7-glutathionyl-8-hydroxy-7,8-dihydronaphthalene (R07024, EC 2.5.1.18). Catalysed by glutathione S-transferase: GSTO2, GSTA5, GSTT4, GSTA1, GSTA2, GSTA3, GSTA4, GSTM1, GSTM2, GSTM3, GSTM4, GSTM5, GSTP1, GSTT1, GSTT2, MGST1, MGST2, MGST3, GSTT2B, GSTO1; prostaglandin-H2 D-isomerase / glutathione transferase: HPGDS; glutathione S-transferase kappa 1: GSTK1.
  1-Nitronaphthalene-5,6-oxide => 1-Nitro-5-hydroxy-6-glutathionyl-5,6-dihydronaphthalene. 1-Nitronaphthalene-5,6-oxide + Glutathione <=> 1-Nitro-5-hydroxy-6-glutathionyl-5,6-dihydronaphthalene (R07025, EC 2.5.1.18). Catalysed by glutathione S-transferase: GSTO2, GSTA5, GSTT4, GSTA1, GSTA2, GSTA3, GSTA4, GSTM1, GSTM2, GSTM3, GSTM4, GSTM5, GSTP1, GSTT1, GSTT2, MGST1, MGST2, MGST3, GSTT2B, GSTO1; prostaglandin-H2 D-isomerase / glutathione transferase: HPGDS; glutathione S-transferase kappa 1: GSTK1.
  1-Nitronaphthalene-5,6-oxide => 1-Nitro-5-glutathionyl-6-hydroxy-5,6-dihydronaphthalene. 1-Nitronaphthalene-5,6-oxide + Glutathione <=> 1-Nitro-5-glutathionyl-6-hydroxy-5,6-dihydronaphthalene (R07026, EC 2.5.1.18). Catalysed by glutathione S-transferase: GSTO2, GSTA5, GSTT4, GSTA1, GSTA2, GSTA3, GSTA4, GSTM1, GSTM2, GSTM3, GSTM4, GSTM5, GSTP1, GSTT1, GSTT2, MGST1, MGST2, MGST3, GSTT2B, GSTO1; prostaglandin-H2 D-isomerase / glutathione transferase: HPGDS; glutathione S-transferase kappa 1: GSTK1.
  1-Nitronaphthalene-5,6-oxide => 1-Nitro-5,6-dihydroxy-dihydronaphthalene. 1-Nitronaphthalene-5,6-oxide + H2O <=> 1-Nitro-5,6-dihydroxy-dihydronaphthalene (R07027, EC 3.3.2.9). Catalysed by microsomal epoxide hydrolase: EPHX1.
  1-Nitronaphthalene => 1-Nitronaphthalene-5,6-oxide + 1-Nitronaphthalene-7,8-oxide. 1-Nitronaphthalene + NADPH + Oxygen + H+ <=> 1-Nitronaphthalene-5,6-oxide + NADP+ + H2O (R07022, EC 1.14.14.1, 1.14.14.-). Catalysed by cytochrome P450 family 1 subfamily A1: CYP1A1; cytochrome P450 family 1 subfamily A2: CYP1A2; cytochrome P450 family 2 subfamily E1: CYP2E1.
  Bromobenzene => Bromobenzene-3,4-oxide. Bromobenzene + NADPH + Oxygen + H+ <=> Bromobenzene-3,4-oxide + NADP+ + H2O (R07066, EC 1.14.14.-). Catalysed by cytochrome P450 family 2 subfamily E1: CYP2E1.
  Bromobenzene-3,4-oxide => 3,4-Dihydro-3-hydroxy-4-S-glutathionyl bromobenzene. Bromobenzene-3,4-oxide + Glutathione <=> 3,4-Dihydro-3-hydroxy-4-S-glutathionyl bromobenzene (R07069, EC 2.5.1.18). Catalysed by glutathione S-transferase: GSTO2, GSTA5, GSTT4, GSTA1, GSTA2, GSTA3, GSTA4, GSTM1, GSTM2, GSTM3, GSTM4, GSTM5, GSTP1, GSTT1, GSTT2, MGST1, MGST2, MGST3, GSTT2B, GSTO1; prostaglandin-H2 D-isomerase / glutathione transferase: HPGDS; glutathione S-transferase kappa 1: GSTK1.
  Bromobenzene-3,4-oxide => Bromobenzene-3,4-dihydrodiol. Bromobenzene-3,4-oxide + H2O <=> Bromobenzene-3,4-dihydrodiol (R07071, EC 3.3.2.9). Catalysed by microsomal epoxide hydrolase: EPHX1.
  4-Bromophenol => 4-Bromophenol-2,3-epoxide. 4-Bromophenol + NADPH + Oxygen + H+ <=> 4-Bromophenol-2,3-epoxide + NADP+ + H2O (R07075, EC 1.14.14.-). Catalysed by cytochrome P450 family 2 subfamily E1: CYP2E1.
  Bromobenzene => Bromobenzene-2,3-oxide. Bromobenzene + NADPH + Oxygen + H+ <=> Bromobenzene-2,3-oxide + NADP+ + H2O (R07068, EC 1.14.14.-). Catalysed by cytochrome P450 family 2 subfamily E1: CYP2E1.
  Bromobenzene-2,3-oxide => 2,3-Dihydro-2-S-glutathionyl-3-hydroxy bromobenzene. Bromobenzene-2,3-oxide + Glutathione <=> 2,3-Dihydro-2-S-glutathionyl-3-hydroxy bromobenzene (R07070, EC 2.5.1.18). Catalysed by glutathione S-transferase: GSTO2, GSTA5, GSTT4, GSTA1, GSTA2, GSTA3, GSTA4, GSTM1, GSTM2, GSTM3, GSTM4, GSTM5, GSTP1, GSTT1, GSTT2, MGST1, MGST2, MGST3, GSTT2B, GSTO1; prostaglandin-H2 D-isomerase / glutathione transferase: HPGDS; glutathione S-transferase kappa 1: GSTK1.
  Bromobenzene-2,3-oxide => Bromobenzene-2,3-dihydrodiol. Bromobenzene-2,3-oxide + H2O <=> Bromobenzene-2,3-dihydrodiol (R07072, EC 3.3.2.9). Catalysed by microsomal epoxide hydrolase: EPHX1.
  Benzo[a]pyrene => Benzo[a]pyrene-4,5-oxide + Benzo[a]pyrene-9,10-oxide + Benzo[a]pyrene-7,8-oxide. Benzo[a]pyrene + NADPH + Oxygen + H+ <=> Benzo[a]pyrene-9,10-oxide + NADP+ + H2O (R07079, EC 1.14.14.1, 1.14.14.-). Catalysed by cytochrome P450 family 1 subfamily A1: CYP1A1; cytochrome P450 family 1 subfamily B1: CYP1B1 (1545); cytochrome P450 family 3 subfamily A4: CYP3A4; cytochrome P450 family 2 subfamily C9: CYP2C9 (1559).
  Benzo[a]pyrene-7,8-oxide => Benzo[a]pyrene-7,8-dihydrodiol. Benzo[a]pyrene-7,8-oxide + H2O <=> Benzo[a]pyrene-7,8-dihydrodiol (R07082, EC 3.3.2.9). Catalysed by microsomal epoxide hydrolase: EPHX1.
  Benzo[a]pyrene-7,8-dihydrodiol => 7,8-Dihydro-7-hydroxy-8-S-glutathionyl-benzo[a]pyrene. Benzo[a]pyrene-7,8-dihydrodiol + Glutathione <=> 7,8-Dihydro-7-hydroxy-8-S-glutathionyl-benzo[a]pyrene + H2O (R07084, EC 2.5.1.18). Catalysed by glutathione S-transferase: GSTO2, GSTA5, GSTT4, GSTA1, GSTA2, GSTA3, GSTA4, GSTM1, GSTM2, GSTM3, GSTM4, GSTM5, GSTP1, GSTT1, GSTT2, MGST1, MGST2, MGST3, GSTT2B, GSTO1; prostaglandin-H2 D-isomerase / glutathione transferase: HPGDS; glutathione S-transferase kappa 1: GSTK1.
  Benzo[a]pyrene-7,8-dihydrodiol => Benzo[a]pyrene-7,8-dihydrodiol-9,10-oxide. Benzo[a]pyrene-7,8-dihydrodiol + NADPH + Oxygen + H+ <=> Benzo[a]pyrene-7,8-dihydrodiol-9,10-oxide + NADP+ + H2O (R07085, EC 1.14.14.1, 1.14.14.-). Catalysed by cytochrome P450 family 1 subfamily A1: CYP1A1; cytochrome P450 family 1 subfamily B1: CYP1B1; cytochrome P450 family 3 subfamily A4: CYP3A4; cytochrome P450 family 2 subfamily C9: CYP2C9.
  9-Hydroxybenzo[a]pyrene => 9-Hydroxybenzo[a]pyrene-4,5-oxide. 9-Hydroxybenzo[a]pyrene + NADPH + Oxygen + H+ <=> 9-Hydroxybenzo[a]pyrene-4,5-oxide + NADP+ + H2O (R07087, EC 1.14.14.1, 1.14.14.-). Catalysed by cytochrome P450 family 1 subfamily A1: CYP1A1; cytochrome P450 family 1 subfamily B1: CYP1B1; cytochrome P450 family 3 subfamily A4: CYP3A4; cytochrome P450 family 2 subfamily C9: CYP2C9.
  Benzo[a]pyrene-4,5-oxide => 4,5-Dihydro-4-hydroxy-5-S-glutathionyl-benzo[a]pyrene. Benzo[a]pyrene-4,5-oxide + Glutathione <=> 4,5-Dihydro-4-hydroxy-5-S-glutathionyl-benzo[a]pyrene (R07083, EC 2.5.1.18). Catalysed by glutathione S-transferase: GSTO2, GSTA5, GSTT4, GSTA1, GSTA2, GSTA3, GSTA4, GSTM1, GSTM2, GSTM3, GSTM4, GSTM5, GSTP1, GSTT1, GSTT2, MGST1, MGST2, MGST3, GSTT2B, GSTO1; prostaglandin-H2 D-isomerase / glutathione transferase: HPGDS; glutathione S-transferase kappa 1: GSTK1.
  Benzo[a]pyrene => Benzo[a]pyrene-4,5-oxide + Benzo[a]pyrene-9,10-oxide + Benzo[a]pyrene-7,8-oxide. Benzo[a]pyrene + NADPH + Oxygen + H+ <=> Benzo[a]pyrene-7,8-oxide + NADP+ + H2O (R07080, EC 1.14.14.1, 1.14.14.-). Catalysed by cytochrome P450 family 1 subfamily A1: CYP1A1; cytochrome P450 family 1 subfamily B1: CYP1B1; cytochrome P450 family 3 subfamily A4: CYP3A4; cytochrome P450 family 2 subfamily C9: CYP2C9.
  Benzo[a]pyrene => Benzo[a]pyrene-4,5-oxide + Benzo[a]pyrene-9,10-oxide + Benzo[a]pyrene-7,8-oxide. Benzo[a]pyrene + NADPH + Oxygen + H+ <=> Benzo[a]pyrene-4,5-oxide + NADP+ + H2O (R07081, EC 1.14.14.1, 1.14.14.-). Catalysed by cytochrome P450 family 1 subfamily A1: CYP1A1; cytochrome P450 family 1 subfamily B1: CYP1B1; cytochrome P450 family 3 subfamily A4: CYP3A4; cytochrome P450 family 2 subfamily C9: CYP2C9.
  1,1-Dichloroethylene => 2,2-Dichloroacetaldehyde. 1,1-Dichloroethylene + NADPH + Oxygen + H+ <=> 2,2-Dichloroacetaldehyde + NADP+ + H2O (R07088, EC 1.14.14.-). Catalysed by cytochrome P450 family 2 subfamily E1: CYP2E1.
  2,2-Dichloroacetaldehyde => S-(2,2-Dichloro-1-hydroxy)ethyl glutathione. 2,2-Dichloroacetaldehyde + Glutathione <=> S-(2,2-Dichloro-1-hydroxy)ethyl glutathione (R07091, EC 2.5.1.18). Catalysed by glutathione S-transferase: GSTO2, GSTA5, GSTT4, GSTA1, GSTA2, GSTA3, GSTA4, GSTM1, GSTM2, GSTM3, GSTM4, GSTM5, GSTP1, GSTT1, GSTT2, MGST1, MGST2, MGST3, GSTT2B, GSTO1; prostaglandin-H2 D-isomerase / glutathione transferase: HPGDS; glutathione S-transferase kappa 1: GSTK1.
  1,1-Dichloroethylene => 1,1-Dichloroethylene epoxide. 1,1-Dichloroethylene + NADPH + Oxygen + H+ <=> 1,1-Dichloroethylene epoxide + NADP+ + H2O (R07089, EC 1.14.14.-). Catalysed by cytochrome P450 family 2 subfamily E1: CYP2E1.
  1,1-Dichloroethylene epoxide => 2-(S-Glutathionyl)acetyl chloride. 1,1-Dichloroethylene epoxide + Glutathione <=> 2-(S-Glutathionyl)acetyl chloride + Hydrochloric acid (R07092, EC 2.5.1.18). Catalysed by glutathione S-transferase: GSTO2, GSTA5, GSTT4, GSTA1, GSTA2, GSTA3, GSTA4, GSTM1, GSTM2, GSTM3, GSTM4, GSTM5, GSTP1, GSTT1, GSTT2, MGST1, MGST2, MGST3, GSTT2B, GSTO1; prostaglandin-H2 D-isomerase / glutathione transferase: HPGDS; glutathione S-transferase kappa 1: GSTK1.
  2-(S-Glutathionyl)acetyl chloride => 2-(S-Glutathionyl)acetyl glutathione. 2-(S-Glutathionyl)acetyl chloride + Glutathione <=> 2-(S-Glutathionyl)acetyl glutathione + Hydrochloric acid (R07094, EC 2.5.1.18). Catalysed by glutathione S-transferase: GSTO2, GSTA5, GSTT4, GSTA1, GSTA2, GSTA3, GSTA4, GSTM1, GSTM2, GSTM3, GSTM4, GSTM5, GSTP1, GSTT1, GSTT2, MGST1, MGST2, MGST3, GSTT2B, GSTO1; prostaglandin-H2 D-isomerase / glutathione transferase: HPGDS; glutathione S-transferase kappa 1: GSTK1.
  1,1-Dichloroethylene => Chloroacetyl chloride. 1,1-Dichloroethylene + NADPH + Oxygen + H+ <=> Chloroacetyl chloride + NADP+ + H2O (R07090, EC 1.14.14.-). Catalysed by cytochrome P450 family 2 subfamily E1: CYP2E1.
  Chloroacetyl chloride => S-(2-Chloroacetyl)glutathione. Chloroacetyl chloride + Glutathione <=> S-(2-Chloroacetyl)glutathione + Hydrochloric acid (R07093, EC 2.5.1.18). Catalysed by glutathione S-transferase: GSTO2, GSTA5, GSTT4, GSTA1, GSTA2, GSTA3, GSTA4, GSTM1, GSTM2, GSTM3, GSTM4, GSTM5, GSTP1, GSTT1, GSTT2, MGST1, MGST2, MGST3, GSTT2B, GSTO1; prostaglandin-H2 D-isomerase / glutathione transferase: HPGDS; glutathione S-transferase kappa 1: GSTK1.
  Trichloroethene => TCE epoxide. Trichloroethene + NADPH + Oxygen + H+ <=> TCE epoxide + NADP+ + H2O (R07098, EC 1.14.14.1, 1.14.14.-). Catalysed by cytochrome P450 family 1 subfamily A1: CYP1A1; cytochrome P450 family 1 subfamily A2: CYP1A2; cytochrome P450 family 2 subfamily E1: CYP2E1.
  Trichloroethene <=> Chloral. Trichloroethene + NADPH + Oxygen + H+ <=> Chloral + NADP+ + H2O (R07099, EC 1.14.14.1, 1.14.14.-). Catalysed by cytochrome P450 family 1 subfamily A1: CYP1A1; cytochrome P450 family 1 subfamily A2: CYP1A2; cytochrome P450 family 2 subfamily E1: CYP2E1.
  Chloral hydrate => Trichloroacetate. Chloral hydrate + NAD+ <=> Trichloroacetate + NADH + H+ (R07104, EC 1.2.1.5). Catalysed by aldehyde dehydrogenase (NAD(P)+): ALDH3A1 (218), ALDH3B1 (221), ALDH3B2 (222).
  Chloral hydrate => Trichloroethanol. Chloral hydrate + NADH + H+ <=> Trichloroethanol + NAD+ + H2O (R07105, EC 1.1.1.1). Catalysed by S-(hydroxymethyl)glutathione dehydrogenase / alcohol dehydrogenase: ADH5 (128); alcohol dehydrogenase 1/7: ADH1A (124), ADH1B (125), ADH1C (126), ADH7 (131); alcohol dehydrogenase 6: ADH6 (130); alcohol dehydrogenase 4: ADH4 (127).
  Trichloroethanol <=> Trichloroethanol glucuronide. Trichloroethanol + UDP-glucuronate <=> Trichloroethanol glucuronide + UDP (R07106, EC 2.4.1.17). Catalysed by glucuronosyltransferase: UGT2B11 (10720), UGT2A1 (10941), UGT2B28 (54490), UGT1A10 (54575), UGT1A8 (54576), UGT1A7 (54577), UGT1A6 (54578), UGT1A5 (54579), UGT1A9 (54600), UGT1A4 (54657), UGT1A1 (54658), UGT1A3 (54659), UGT2A2 (574537), UGT2B4 (7363), UGT2B7 (7364), UGT2B10 (7365), UGT2B15 (7366), UGT2B17 (7367), UGT2A3 (79799).
  Trichloroethanol => Trichloroacetate. Trichloroethanol + 2 NADPH + 2 Oxygen + 2 H+ <=> Trichloroacetate + 2 NADP+ + 3 H2O (R07107, EC 1.14.14.-). Catalysed by cytochrome P450 family 2 subfamily E1: CYP2E1.
  Trichloroethene => S-(1,2-Dichlorovinyl)glutathione. Trichloroethene + Glutathione <=> S-(1,2-Dichlorovinyl)glutathione + Hydrochloric acid (R07100, EC 2.5.1.18). Catalysed by glutathione S-transferase: GSTO2, GSTA5, GSTT4, GSTA1, GSTA2, GSTA3, GSTA4, GSTM1, GSTM2, GSTM3, GSTM4, GSTM5, GSTP1, GSTT1, GSTT2, MGST1, MGST2, MGST3, GSTT2B, GSTO1; prostaglandin-H2 D-isomerase / glutathione transferase: HPGDS; glutathione S-transferase kappa 1: GSTK1.
  1,2-Dibromoethane => 2-Bromoacetaldehyde. 1,2-Dibromoethane + NADPH + Oxygen + H+ <=> 2-Bromoacetaldehyde + NADP+ + H2O + Hydrobromic acid (R07112, EC 1.14.14.-). Catalysed by cytochrome P450 family 2 subfamily E1: CYP2E1.
  2-Bromoacetaldehyde => S-(Formylmethyl)glutathione. 2-Bromoacetaldehyde + Glutathione <=> S-(Formylmethyl)glutathione + Hydrobromic acid (R07116, EC 2.5.1.18). Catalysed by glutathione S-transferase: GSTO2, GSTA5, GSTT4, GSTA1, GSTA2, GSTA3, GSTA4, GSTM1, GSTM2, GSTM3, GSTM4, GSTM5, GSTP1, GSTT1, GSTT2, MGST1, MGST2, MGST3, GSTT2B, GSTO1; prostaglandin-H2 D-isomerase / glutathione transferase: HPGDS; glutathione S-transferase kappa 1: GSTK1.
  1,2-Dibromoethane => Glutathione episulfonium ion. 1,2-Dibromoethane + Glutathione + H+ <=> Glutathione episulfonium ion + 2 Hydrobromic acid (R07113, EC 2.5.1.18). Catalysed by glutathione S-transferase: GSTO2, GSTA5, GSTT4, GSTA1, GSTA2, GSTA3, GSTA4, GSTM1, GSTM2, GSTM3, GSTM4, GSTM5, GSTP1, GSTT1, GSTT2, MGST1, MGST2, MGST3, GSTT2B, GSTO1; prostaglandin-H2 D-isomerase / glutathione transferase: HPGDS; glutathione S-transferase kappa 1: GSTK1.
  Aflatoxin B1 => Aflatoxin Q1. Aflatoxin B1 + Oxygen + NADPH + H+ <=> Aflatoxin Q1 + H2O + NADP+ (R09404, EC 1.14.14.1, 1.14.14.-). Catalysed by cytochrome P450 family 3 subfamily A4: CYP3A4; cytochrome P450 family 3 subfamily A5: CYP3A5 (1577).
  Aflatoxin B1 => Aflatoxin M1. Aflatoxin B1 + Oxygen + NADPH + H+ <=> Aflatoxin M1 + H2O + NADP+ (R09405, EC 1.14.14.1). Catalysed by cytochrome P450 family 1 subfamily A2: CYP1A2.
  Aflatoxin M1 => Aflatoxin-M1-8,9-epoxide. Aflatoxin M1 + Oxygen + NADPH + H+ <=> Aflatoxin-M1-8,9-epoxide + H2O + NADP+ (R09406, EC 1.14.14.1). Catalysed by cytochrome P450 family 2 subfamily A13: CYP2A13 (1553).
  Aflatoxin B1 => Aflatoxin B1-endo-8,9-epoxide. Aflatoxin B1 + Oxygen + NADPH + H+ <=> Aflatoxin B1-endo-8,9-epoxide + H2O + NADP+ (R09407, EC 1.14.14.1). Catalysed by cytochrome P450 family 1 subfamily A2: CYP1A2.
  Aflatoxin B1 => Aflatoxin B1-exo-8,9-epoxide. Aflatoxin B1 + Oxygen + NADPH + H+ <=> Aflatoxin B1-exo-8,9-epoxide + H2O + NADP+ (R09408, EC 1.14.14.1, 1.14.14.-). Catalysed by cytochrome P450 family 1 subfamily A2: CYP1A2; cytochrome P450 family 2 subfamily A6: CYP2A6, CYP2A7; cytochrome P450 family 2 subfamily A13: CYP2A13; cytochrome P450 family 3 subfamily A4: CYP3A4; cytochrome P450 family 3 subfamily A5: CYP3A5.
  Aflatoxin B1-exo-8,9-epoxide => Aflatoxin B1exo-8,9-epoxide-GSH. Aflatoxin B1-exo-8,9-epoxide + Glutathione <=> Aflatoxin B1exo-8,9-epoxide-GSH (R09409, EC 2.5.1.18). Catalysed by glutathione S-transferase: GSTO2, GSTA5, GSTT4, GSTA1, GSTA2, GSTA3, GSTA4, GSTM1, GSTM2, GSTM3, GSTM4, GSTM5, GSTP1, GSTT1, GSTT2, MGST1, MGST2, MGST3, GSTT2B, GSTO1; prostaglandin-H2 D-isomerase / glutathione transferase: HPGDS; glutathione S-transferase kappa 1: GSTK1.
  Aflatoxin B1-exo-8,9-epoxide => Aflatoxin B1 diol. Aflatoxin B1-exo-8,9-epoxide + H2O <=> Aflatoxin B1 diol (R09410, EC 3.3.2.9). Catalysed by microsomal epoxide hydrolase: EPHX1.
  Aflatoxin B1 dialdehyde <=> 1,2,3,4-Tetrahydro-alpha,7-dihydroxy-beta-(hydroxymethyl)-9-methoxy-3,4-dioxocyclopenta[c][1]benzopyran-6-propanal (R09412). Catalysed by aflatoxin B1 aldehyde reductase: AKR7A3 (22977), AKR7L (246181), AKR7A2 (8574).
  1,2,3,4-Tetrahydro-alpha,7-dihydroxy-beta-(hydroxymethyl)-9-methoxy-3,4-dioxocyclopenta[c][1]benzopyran-6-propanal <=> 6-[2,3-Dihydroxy-1-(hydroxymethyl)propyl]-1,2-dihydro-7-hydroxy-9-methoxy-cyclopenta[c][1]benzopyran-3,4-dione (R09414). Catalysed by aflatoxin B1 aldehyde reductase: AKR7A3, AKR7L, AKR7A2.
  Aflatoxin B1 dialdehyde <=> alpha-(1,2-Dihydroxyethyl)-1,2,3,4-tetrahydro-7-hydroxy-9-methoxy-3,4-dioxocyclopenta[c][1]benzopyran-6-acetaldehyde (R09413). Catalysed by aflatoxin B1 aldehyde reductase: AKR7A3, AKR7L, AKR7A2.
  alpha-(1,2-Dihydroxyethyl)-1,2,3,4-tetrahydro-7-hydroxy-9-methoxy-3,4-dioxocyclopenta[c][1]benzopyran-6-acetaldehyde <=> 6-[2,3-Dihydroxy-1-(hydroxymethyl)propyl]-1,2-dihydro-7-hydroxy-9-methoxy-cyclopenta[c][1]benzopyran-3,4-dione (R09415). Catalysed by aflatoxin B1 aldehyde reductase: AKR7A3, AKR7L, AKR7A2.
  7,12-Dimethylbenz[a]anthracene => 1a,11b-Dihydro-4,9-dimethylbenz[a]anthra[3,4-b]oxirene. 7,12-Dimethylbenz[a]anthracene + Oxygen + NADPH + H+ <=> 1a,11b-Dihydro-4,9-dimethylbenz[a]anthra[3,4-b]oxirene + H2O + NADP+ (R09416, EC 1.14.14.1). Catalysed by cytochrome P450 family 1 subfamily B1: CYP1B1.
  1a,11b-Dihydro-4,9-dimethylbenz[a]anthra[3,4-b]oxirene => trans-3,4-Dihydro-3,4-dihydroxy-7,12-dimethylbenz[a]anthracene. 1a,11b-Dihydro-4,9-dimethylbenz[a]anthra[3,4-b]oxirene + H2O <=> trans-3,4-Dihydro-3,4-dihydroxy-7,12-dimethylbenz[a]anthracene (R09417, EC 3.3.2.9). Catalysed by microsomal epoxide hydrolase: EPHX1.
  trans-3,4-Dihydro-3,4-dihydroxy-7,12-dimethylbenz[a]anthracene => (1aalpha,2beta,3alpha,11calpha)-1a,2,3,11c-Tetrahydro-6,11-dimethylbenzo[6,7]phenanthro[3,4-b]oxirene-2,3-diol. trans-3,4-Dihydro-3,4-dihydroxy-7,12-dimethylbenz[a]anthracene + Oxygen + NADPH + H+ <=> (1aalpha,2beta,3alpha,11calpha)-1a,2,3,11c-Tetrahydro-6,11-dimethylbenzo[6,7]phenanthro[3,4-b]oxirene-2,3-diol + H2O + NADP+ (R09418, EC 1.14.14.1). Catalysed by cytochrome P450 family 1 subfamily A1: CYP1A1; cytochrome P450 family 1 subfamily B1: CYP1B1.
  4-(N-Nitrosomethylamino)-1-(3-pyridyl)-1-butanone => 4-(Methylnitrosamino)-1-(3-pyridyl)-1-butanol. 4-(N-Nitrosomethylamino)-1-(3-pyridyl)-1-butanone + NADPH + H+ <=> 4-(Methylnitrosamino)-1-(3-pyridyl)-1-butanol + NADP+ (R09420, EC 1.1.1.146, 1.1.1.184, 1.3.1.20). Catalysed by carbonyl reductase 1: CBR1 (873); carbonyl reductase 3: CBR3 (874); 20alpha/3alpha-hydroxysteroid dehydrogenase / dihydrodiol dehydrogenase: AKR1C1; corticosteroid 11-beta-dehydrogenase isozyme 1: HSD11B1 (3290), HSD11B1L (374875).
  4-(Methylnitrosamino)-1-(3-pyridyl)-1-butanol => 1-(Methylnitrosoamino)-4-(3-pyridinyl)-1,4-butanediol. 4-(Methylnitrosamino)-1-(3-pyridyl)-1-butanol + Oxygen + NADPH + H+ <=> 1-(Methylnitrosoamino)-4-(3-pyridinyl)-1,4-butanediol + H2O + NADP+ (R09424, EC 1.14.14.1, 1.14.14.-). Catalysed by cytochrome P450 family 2 subfamily A6: CYP2A6, CYP2A7; cytochrome P450 family 2 subfamily A13: CYP2A13.
  4-(Methylnitrosamino)-1-(3-pyridyl)-1-butanol => alpha-[3-[(Hydroxymethyl)nitrosoamino]propyl]-3-pyridinemethanol. 4-(Methylnitrosamino)-1-(3-pyridyl)-1-butanol + Oxygen + NADPH + H+ <=> alpha-[3-[(Hydroxymethyl)nitrosoamino]propyl]-3-pyridinemethanol + H2O + NADP+ (R09425, EC 1.14.14.1, 1.14.14.-). Catalysed by cytochrome P450 family 2 subfamily A6: CYP2A6, CYP2A7; cytochrome P450 family 2 subfamily A13: CYP2A13.
  Links 4-(Methylnitrosamino)-1-(3-pyridyl)-1-butanol and 4-(Methylnitrosamino)-1-(3-pyridyl)-1-butanol glucuronide. 4-(Methylnitrosamino)-1-(3-pyridyl)-1-butanol + UDP-glucuronate <=> 4-(Methylnitrosamino)-1-(3-pyridyl)-1-butanol glucuronide + UDP (R09426, EC 2.4.1.17). Catalysed by glucuronosyltransferase: UGT2B11, UGT2A1, UGT2B28, UGT1A10, UGT1A8, UGT1A7, UGT1A6, UGT1A5, UGT1A9, UGT1A4, UGT1A1, UGT1A3, UGT2A2, UGT2B4, UGT2B7, UGT2B10, UGT2B15, UGT2B17, UGT2A3.
  Links 4-(Methylnitrosamino)-1-(3-pyridyl)-1-butanol and NNAL-N-glucuronide. 4-(Methylnitrosamino)-1-(3-pyridyl)-1-butanol + UDP-glucuronate <=> NNAL-N-glucuronide + UDP (R09427, EC 2.4.1.17). Catalysed by glucuronosyltransferase: UGT2B11, UGT2A1, UGT2B28, UGT1A10, UGT1A8, UGT1A7, UGT1A6, UGT1A5, UGT1A9, UGT1A4, UGT1A1, UGT1A3, UGT2A2, UGT2B4, UGT2B7, UGT2B10, UGT2B15, UGT2B17, UGT2A3.
  4-(N-Nitrosomethylamino)-1-(3-pyridyl)-1-butanone => 4-[(Hydroxymethyl)nitrosoamino]-1-(3-pyridinyl)-1-butanone. 4-(N-Nitrosomethylamino)-1-(3-pyridyl)-1-butanone + Oxygen + NADPH + H+ <=> 4-[(Hydroxymethyl)nitrosoamino]-1-(3-pyridinyl)-1-butanone + H2O + NADP+ (R09421, EC 1.14.14.1, 1.14.14.-). Catalysed by cytochrome P450 family 2 subfamily E1: CYP2E1; cytochrome P450 family 2 subfamily A6: CYP2A6, CYP2A7; cytochrome P450 family 2 subfamily A13: CYP2A13; cytochrome P450 family 2 subfamily D6: 107987478, CYP2D6 (107987479), CYP2D7 (1564), CYP2D6 (1565).
  4-(N-Nitrosomethylamino)-1-(3-pyridyl)-1-butanone => 4-Hydroxy-4-(methylnitrosoamino)-1-(3-pyridinyl)-1-butanone. 4-(N-Nitrosomethylamino)-1-(3-pyridyl)-1-butanone + Oxygen + NADPH + H+ <=> 4-Hydroxy-4-(methylnitrosoamino)-1-(3-pyridinyl)-1-butanone + H2O + NADP+ (R09423, EC 1.14.14.1, 1.14.14.-). Catalysed by cytochrome P450 family 1 subfamily A1: CYP1A1; cytochrome P450 family 2 subfamily A6: CYP2A6, CYP2A7; cytochrome P450 family 2 subfamily A13: CYP2A13; cytochrome P450 family 3 subfamily A4: CYP3A4.
  7,12-Dimethylbenz[a]anthracene => 7-Hydroxymethyl-12-methylbenz[a]anthracene. 7,12-Dimethylbenz[a]anthracene + Oxygen + NADPH + H+ <=> 7-Hydroxymethyl-12-methylbenz[a]anthracene + H2O + NADP+ (R09441, EC 1.14.14.-). Catalysed by cytochrome P450 family 2 subfamily B6: CYP2B6.
  7-Hydroxymethyl-12-methylbenz[a]anthracene => 7-Hydroxymethyl-12-methylbenz[a]anthracene sulfate. 7-Hydroxymethyl-12-methylbenz[a]anthracene + 3'-Phosphoadenylyl sulfate <=> 7-Hydroxymethyl-12-methylbenz[a]anthracene sulfate + Adenosine 3',5'-bisphosphate (R09444, EC 2.8.2.14). Catalysed by bile-salt sulfotransferase: SULT2A1 (6822).
  7,12-Dimethylbenz[a]anthracene => 7,12-Dimethylbenz[a]anthracene 5,6-oxide. 7,12-Dimethylbenz[a]anthracene + Oxygen + NADPH + H+ <=> 7,12-Dimethylbenz[a]anthracene 5,6-oxide + H2O + NADP+ (R09442, EC 1.14.14.1). Catalysed by cytochrome P450 family 1 subfamily A1: CYP1A1; cytochrome P450 family 1 subfamily B1: CYP1B1.
  7,12-Dimethylbenz[a]anthracene 5,6-oxide => trans-5,6-Dihydro-5,6-dihydroxy-7,12-dimethylbenz[a]anthracene. 7,12-Dimethylbenz[a]anthracene 5,6-oxide + H2O <=> trans-5,6-Dihydro-5,6-dihydroxy-7,12-dimethylbenz[a]anthracene (R09443, EC 3.3.2.9). Catalysed by microsomal epoxide hydrolase: EPHX1.

Compounds on the reference map, across all species
Nicotine; Naphthalene; 1,4-Naphthoquinone; Naphthalene-1,2-diol; 1,2-Dihydronaphthalene-1,2-diol; Chloroacetic acid; Trichloroethene; Aflatoxin B1; Chloral hydrate; Trichloroethanol; Benzo[a]pyrene; Bromobenzene; 1,2-Dibromoethane; TCE epoxide; Dichloroacetate; Trichloroacetate; Aflatoxin B1exo-8,9-epoxide-GSH; 2-Naphthol; 1-Naphthol; 1,1-Dichloroethylene; 1-Nitronaphthalene; 4-Bromophenol; 9-Hydroxybenzo[a]pyrene; 1,2-Naphthoquinone; 1,2-Dihydroxy-3,4-epoxy-1,2,3,4-tetrahydronaphthalene; 1,4-Dihydroxynaphthalene; (1R,2S)-Naphthalene 1,2-oxide; (1S,2R)-Naphthalene 1,2-oxide; 1-Nitrosonaphthalene; N-Hydroxy-1-aminonaphthalene; 1-Naphthylamine; (1R)-Hydroxy-(2R)-glutathionyl-1,2-dihydronaphthalene; (1S)-Hydroxy-(2S)-glutathionyl-1,2-dihydronaphthalene; (1R)-Glutathionyl-(2R)-hydroxy-1,2-dihydronaphthalene; (1R)-Hydroxy-(2R)-N-acetyl-L-cysteinyl-1,2-dihydronaphthalene; (1R)-N-Acetyl-L-cysteinyl-(2R)-hydroxy-1,2-dihydronaphthalene; (1S)-Hydroxy-(2S)-N-acetyl-L-cysteinyl-1,2-dihydronaphthalene; (1R,2R)-3-[(1,2-Dihydro-2-hydroxy-1-naphthalenyl)thio]-2-oxopropanoic acid; 1-Nitronaphthalene-5,6-oxide; 1-Nitro-5,6-dihydroxy-dihydronaphthalene; 1-Nitronaphthalene-7,8-oxide; 1-Nitro-7-hydroxy-8-glutathionyl-7,8-dihydronaphthalene; 1-Nitro-7-glutathionyl-8-hydroxy-7,8-dihydronaphthalene; 1-Nitro-5-hydroxy-6-glutathionyl-5,6-dihydronaphthalene; 1-Nitro-5-glutathionyl-6-hydroxy-5,6-dihydronaphthalene; Bromobenzene-3,4-oxide; Bromobenzene-2,3-oxide; 2-Bromophenol; Bromobenzene-2,3-dihydrodiol; 4-Bromocatechol; Bromobenzene-3,4-dihydrodiol; 4-Bromophenol-2,3-epoxide; 4-Bromo-3,5-cyclohexadiene-1,2-dione; 3,4-Dihydro-3-hydroxy-4-S-glutathionyl bromobenzene; 2,3-Dihydro-2-S-glutathionyl-3-hydroxy bromobenzene; Benzo[a]pyrene-9,10-oxide; Benzo[a]pyrene-7,8-oxide; Benzo[a]pyrene-4,5-oxide; Benzo[a]pyrene-7,8-dihydrodiol; Benzo[a]pyrene-7,8-dihydrodiol-9,10-oxide; 9-Hydroxybenzo[a]pyrene-4,5-oxide; 4,5-Dihydro-4-hydroxy-5-S-glutathionyl-benzo[a]pyrene; 7,8-Dihydro-7-hydroxy-8-S-glutathionyl-benzo[a]pyrene; 1,1-Dichloroethylene epoxide; 2,2-Dichloroacetaldehyde; Chloroacetyl chloride; 2,2-Dichloro-1,1-ethanediol; S-(2,2-Dichloro-1-hydroxy)ethyl glutathione; 2-S-Glutathionyl acetate; 2-(S-Glutathionyl)acetyl glutathione; S-(2-Chloroacetyl)glutathione; 2-(S-Glutathionyl)acetyl chloride; Chloral; Dichloroacetyl chloride; S-(1,2-Dichlorovinyl)glutathione; Trichloroethanol glucuronide; 2-Bromoacetaldehyde; S-(Formylmethyl)glutathione; Thiodiacetic acid; Thiodiacetic acid sulfoxide; Glutathione episulfonium ion; S-(2-Hydroxyethyl)glutathione; S-(2-Hydroxyethyl)-N-acetyl-L-cysteine; S-[2-(N7-Guanyl)ethyl]-N-acetyl-L-cysteine; 4-(N-Nitrosomethylamino)-1-(3-pyridyl)-1-butanone; Aflatoxin M1; 7,12-Dimethylbenz[a]anthracene; 1a,11b-Dihydro-4,9-dimethylbenz[a]anthra[3,4-b]oxirene; trans-3,4-Dihydro-3,4-dihydroxy-7,12-dimethylbenz[a]anthracene; (1aalpha,2beta,3alpha,11calpha)-1a,2,3,11c-Tetrahydro-6,11-dimethylbenzo[6,7]phenanthro[3,4-b]oxirene-2,3-diol; 7-Hydroxymethyl-12-methylbenz[a]anthracene; 7-Hydroxymethyl-12-methylbenz[a]anthracene sulfate; 4-[(Hydroxymethyl)nitrosoamino]-1-(3-pyridinyl)-1-butanone; 4-(Nitrosoamino)-1-(3-pyridinyl)-1-butanone; 4-Hydroxy-1-(3-pyridinyl)-1-butanone; 4-Hydroxy-4-(methylnitrosoamino)-1-(3-pyridinyl)-1-butanone; 4-Oxo-1-(3-pyridyl)-1-butanone; N-Nitrosomethanamine; 3-Succinoylpyridine; 4-(Methylnitrosamino)-1-(3-pyridyl)-1-butanol; 1-(Methylnitrosoamino)-4-(3-pyridinyl)-1,4-butanediol; 5-(3-Pyridyl)-2-hydroxytetrahydrofuran; gamma-Hydroxy-3-pyridinebutanoate; alpha-[3-[(Hydroxymethyl)nitrosoamino]propyl]-3-pyridinemethanol; alpha-[3-(Nitrosoamino)propyl]-3-pyridinemethanol; 1-(3-Pyridinyl)-1,4-butanediol; Aflatoxin Q1; Aflatoxin B1-exo-8,9-epoxide; Aflatoxin B1 diol; Aflatoxin B1 dialdehyde; 6-[2,3-Dihydroxy-1-(hydroxymethyl)propyl]-1,2-dihydro-7-hydroxy-9-methoxy-cyclopenta[c][1]benzopyran-3,4-dione; 1,2,3,4-Tetrahydro-alpha,7-dihydroxy-beta-(hydroxymethyl)-9-methoxy-3,4-dioxocyclopenta[c][1]benzopyran-6-propanal; alpha-(1,2-Dihydroxyethyl)-1,2,3,4-tetrahydro-7-hydroxy-9-methoxy-3,4-dioxocyclopenta[c][1]benzopyran-6-acetaldehyde; Aflatoxin-M1-8,9-epoxide; Aflatoxin B1-endo-8,9-epoxide; 4-(Methylnitrosamino)-1-(1-oxido-3-pyridinyl)-1-butanone; 4-(Methylnitrosamino)-1-(3-pyridyl-N-oxide)-1-butanol; 7,12-Dimethylbenz[a]anthracene 5,6-oxide; 4-(Methylnitrosamino)-1-(3-pyridyl)-1-butanol glucuronide; NNAL-N-glucuronide; trans-5,6-Dihydro-5,6-dihydroxy-7,12-dimethylbenz[a]anthracene

The pathway described above: Metabolism of xenobiotics by cytochrome P450 - Homo sapiens (human)
KEGG pathway hsa00980
Class: Metabolism > Xenobiotics biodegradation and metabolism

Drugs
  Fomepizole (JAN/USAN/INN)

References
  Buckpitt A et al. Naphthalene-induced respiratory tract toxicity: metabolic mechanisms of toxicity. Drug Metab Rev 34:791-820 (2002) doi:10.1081/DMR-120015694
  Bolton JL et al. Role of quinones in toxicology. Chem Res Toxicol 13:135-60 (2000) doi:10.1021/tx9902082
  Halladay JS et al. Metabolism and disposition of [(14)C]1-nitronaphthalene in male Sprague-Dawley rats. Drug Metab Dispos 27:1456-65 (1999)
  Watt KC et al. Glutathione conjugation of electrophilic metabolites of 1-nitronaphthalene in rat tracheobronchial airways and liver: identification by mass spectrometry and proton nuclear magnetic resonance spectroscopy. Chem Res Toxicol 12:831-9 (1999) doi:10.1021/tx990023v
  Simmonds AC et al. Bioactivation of 1,1-dichloroethylene to its epoxide by CYP2E1 and CYP2F enzymes. Drug Metab Dispos 32:1032-9 (2004)
  Forkert PG et al. Pulmonary bioactivation of trichloroethylene to chloral hydrate: relative contributions of CYP2E1, CYP2F, and CYP2B1. Drug Metab Dispos 33:1429-37 (2005) doi:10.1124/dmd.105.005074
  Wormhoudt LW et al. Urinary thiodiacetic acid. A selective biomarker for the cytochrome P450-catalyzed oxidation of 1,2-dibromoethane in the rat. Drug Metab Dispos 25:508-15 (1997) PMID:9107551
  Brodie BB et al. Possible mechanism of liver necrosis caused by aromatic organic compounds. Proc Natl Acad Sci U S A 68:160-4 (1971) PMID:4395686
  Lodovici M et al. Benzo(a)pyrene diolepoxide (BPDE)-DNA adduct levels in leukocytes of smokers in relation to polymorphism of CYP1A1, GSTM1, GSTP1, GSTT1, and mEH. Cancer Epidemiol Biomarkers Prev 13:1342-8 (2004)
  Omura T et al. [Molecular Biology of P450] (In Japanese) Kodansya (2003)
